A47934 biosynthetic gene cluster (DoBISCUIT) (part 1 of 3)

strain NRRL 15009

Genes, in cluster order
- staN ORF34 (A4793_00010, U82965 2022-766, -): putative transporter. 4.3 transport
- staM ORF33 (A4793_00020, U82965 4071-2485, -): putative hydroxylase. Bht; 3.1 modification hydroxylation
  note: putative nonheme iron dioxygenase
  PMID 12060705: Assembling the glycopeptide antibiotic scaffold: The biosynthesis of A47934 from Streptomyces toyocaensis NRRL15009. (Proc Natl Acad Sci U S A. , 2002) Curator's comment: Streptomyces toyocaensis NRRL15009由来A47934生合成gene clusterの同定論文。 34のORFsからなるclusterは、A47934の生合成とその調節に必要だと予測される遺伝子をすべて含む。グリコペプチド耐性を担う酵素をコードするORFsも含む。 StaM: Putative nonheme iron dioxygenase position 6でのTyr残基をhydroxylateしてbeta-hydroxytyrosine (Bht)にする可能性をもつ2つの遺伝子のひとつ。骨格にBhtを2分子取り込むvancomycin class glycopeptidesの生合成clustersに存在するBht生合成遺伝子セットは、A47934 clusterには存在していない。配列解析のみ。 Related Reference ACC Q7WZ63 NITE A4092_00340 PmId PMID 16499611: A derivative of the glycopeptide A40926 produced by inactivation of the beta-hydroxylase gene in Nonomuraea sp. ATCC39727. (FEMS Microbiol Lett. , 2006) Curator's comment: BLAST id82% Nonomuraea sp. ATCC 39727_dbv28 Putative beta-hydroxylase ORF28はputative hydroxylaseをコードする。ORF28のmutantはtyrosine部分でbeta-OH基を欠いているA40926のdesoxyderivativeを産生したので、ORF28がBht残基の形成に実際に関与することが実証された。また、このmutantに遊離Bhtを与えてもA40926産生は回復しないため、NRPS module 6の基質がBhtではなく遊離Tyrである可能性が示唆されるが、chlorinated Bhtである可能性も除外はできていない。
- staL ORF32 (A4793_00030, U82965 4963-4151, -): sulfotransferase. 3.4 other modification; EC 2.8.2.-
  note: sulfotransferase
  PMID 12060705: Assembling the glycopeptide antibiotic scaffold: The biosynthesis of A47934 from Streptomyces toyocaensis NRRL15009. (Proc Natl Acad Sci U S A. , 2002) PMID 16492565: Biosynthesis of sulfated glycopeptide antibiotics by using the sulfotransferase StaL. (Chem Biol. , 2006) PMID 17329243: Crystal structure of StaL, a glycopeptide antibiotic sulfotransferase from Streptomyces toyocaensis. (J Biol Chem. , 2007) PMID 22753479: Sulfonation of glycopeptide antibiotics by sulfotransferase StaL depends on conformational flexibility of aglycone scaffold. (Proc Natl Acad Sci U S A. , 2012) Curator's comment: [PMID: 12060705](2002) Streptomyces toyocaensis NRRL15009由来A47934生合成gene clusterの同定論文。 34のORFsからなるclusterは、A47934の生合成とその調節に必要だと予測される遺伝子をすべて含む。グリコペプチド耐性を担う酵素をコードするORFsも含む。 StaL: Sulfotransferase 配列解析のみ。 --- [PMID: 16492565](2006) staLを置換したmutantはdesulfo-A47934を産生し、A47934を産生しない。精製したStaLを用い、様々な基質でのsulfotransferase活性を調査。StaLは、desulfo-A47934, teicoplanin aglycone, teicoplaninを硫酸化した。StaLによって硫酸化された物質は、わずかに抗菌活性が増加した。 --- [PMID: 17329243](2007) StaLと、cofactorの産物である3'-phosphoadenosine 5'-phosphate (PAP) とStaLの複合体の、結晶構造解析。配列解析、分子モデリング、重要残基の同定などもしている。 --- [PMID: 22753479](2012) StaL, cofactor産物 PAP, desulfo-A47934 aglycone基質から成る三元複合体の結晶構造解析。
- staK ORF31 (A4793_00040, U82965 6267-4960, -): putative halogenase. 3.4 other modification
  note: Nonheme halogenase
  PMID 12060705: Assembling the glycopeptide antibiotic scaffold: The biosynthesis of A47934 from Streptomyces toyocaensis NRRL15009. (Proc Natl Acad Sci U S A. , 2002) Curator's comment: Streptomyces toyocaensis NRRL15009由来A47934生合成gene clusterの同定論文。 34のORFsからなるclusterは、A47934の生合成とその調節に必要だと予測される遺伝子をすべて含む。グリコペプチド耐性を担う酵素をコードするORFsも含む。 StaK: Nonheme halogenase 配列解析から StaI と StaK は、positions 2 (3-Cl-Tyr), 4 (3-Cl-HPG), 5 (3-Cl-β-OHTyr)でのCl化に必要であると予測されるが、各halogenaseの特異性の明確な予測や、StaI と StaK が両方とも必要かどうかを判断することは難しい。 Related Reference ACC Q7WZ81 NITE A4092_00160 PmId PMID 12837387: The gene cluster for the biosynthesis of the glycopeptide antibiotic A40926 by nonomuraea species. (Chem Biol. , 2003) Curator's comment: BLAST id62% Nonomuraea sp. ATCC 39727_dbv10 Halogenase Nonomuraea species ATCC39727由来A40926生合成gene clusterの同定論文。 dbv ORF10: halogenase dbv ORFs 8-10を削除したmutantから新規化合物dechloromannosyl-A40926 aglyconeが分離されたので、ORF9の産物がglycosyltransferase、ORF10の産物がhalogenaseであると仮定されていた役割が確認された。この1つのhalogenaseがBhtとDpgの両方にCl原子を導入すると考えられている。 ACC O87676 NITE Balhi_00140 PmId PMID 11880037: Glycopeptide biosynthesis in Amycolatopsis mediterranei DSM5908: function of a halogenase and a haloperoxidase/perhydrolase. (Chem Biol. , 2002) PMID 15342578: Biosynthesis of chloro-beta-hydroxytyrosine, a nonproteinogenic amino acid of the peptidic backbone of glycopeptide antibiotics. (J Bacteriol. , 2004) Curator's comment: BLAST id59% Amycolatopsis balhimycina_bhaA Halogenase --- [PMID: 11880037](2002) bhaAの
- staJ oxyC ORF30 (A4793_00050, U82965 7541-6312, -): cytochrome P450. 4th cross-linking AB ring; 3.3 modification reduction
  note: P450-related oxidase
  PMID 12060705: Assembling the glycopeptide antibiotic scaffold: The biosynthesis of A47934 from Streptomyces toyocaensis NRRL15009. (Proc Natl Acad Sci U S A. , 2002) PMID 17884639: The biosynthesis of teicoplanin-type glycopeptide antibiotics: assignment of p450 mono-oxygenases to side chain cyclizations of glycopeptide a47934. (Chem Biol. , 2007) Curator's comment: [PMID: 12060705](2002) Streptomyces toyocaensis NRRL15009由来A47934生合成gene clusterの同定論文。 34のORFsからなるclusterは、A47934の生合成とその調節に必要だと予測される遺伝子をすべて含む。グリコペプチド耐性を担う酵素をコードするORFsも含む。 StaJ: P450-related oxidase balhimycin生合成cluster gene(OxyC)と高い相同性があることから、AA5-7間の架橋形成が割り当てられている。 --- [PMID: 17884639](2007) 架橋形成に関するP450 monooxygenasesの調査。 mutants(ΔstaF, ΔstaG, ΔstaH, ΔstaJ)に蓄積した中間体の解析により、各架橋形成は特異的なoxygenaseへ明白に割り当てられ、環化の順番も決定された。 1) C-O-D by StaH 2) F-O-G by StaG 3) D-O-E by StaF 4) AB by StaJ
- staI ORF29 (A4793_00060, U82965 9003-7534, -): putative halogenase. 3.4 other modification
  note: Nonheme halogenase
  PMID 12060705: Assembling the glycopeptide antibiotic scaffold: The biosynthesis of A47934 from Streptomyces toyocaensis NRRL15009. (Proc Natl Acad Sci U S A. , 2002) Curator's comment: Streptomyces toyocaensis NRRL15009由来A47934生合成gene clusterの同定論文。 34のORFsからなるclusterは、A47934の生合成とその調節に必要だと予測される遺伝子をすべて含む。グリコペプチド耐性を担う酵素をコードするORFsも含む。 StaI: Nonheme halogenase 配列解析から StaI と StaK は、positions 2 (3-Cl-Tyr), 4 (3-Cl-HPG), 5 (3-Cl-β-OHTyr)でのCl化に必要であると予測されるが、各halogenaseの特異性の明確な予測や、StaI と StaK が両方とも必要かどうかを判断することは難しい。 Related Reference ACC Q7WZ81 NITE A4092_00160 PmId PMID 12837387: The gene cluster for the biosynthesis of the glycopeptide antibiotic A40926 by nonomuraea species. (Chem Biol. , 2003) Curator's comment: BLAST id86% Nonomuraea sp. ATCC 39727_dbv10 Halogenase Nonomuraea species ATCC39727由来A40926生合成gene clusterの同定論文。 dbv ORF10: halogenase dbv ORFs 8-10を削除したmutantから新規化合物dechloromannosyl-A40926 aglyconeが分離されたので、ORF9の産物がglycosyltransferase、ORF10の産物がhalogenaseであると仮定されていた役割が確認された。この1つのhalogenaseがBhtとDpgの両方にCl原子を導入すると考えられている。 ACC O87676 NITE Balhi_00140 PmId PMID 11880037: Glycopeptide biosynthesis in Amycolatopsis mediterranei DSM5908: function of a halogenase and a haloperoxidase/perhydrolase. (Chem Biol. , 2002) PMID 15342578: Biosynthesis of chloro-beta-hydroxytyrosine, a nonproteinogenic amino acid of the peptidic backbone of glycopeptide antibiotics. (J Bacteriol. , 2004) Curator's comment: BLAST id83% Amycolatopsis balhimycina_bhaA Halogenase --- [PMID: 11880037](2002) bhaAの
- staH oxyB ORF28 (A4793_00070, U82965 10273-9077, -): cytochrome P450. 1st cross-linking C-O-D ring; 3.3 modification reduction
  note: P450-related oxidase
  PMID 12060705: Assembling the glycopeptide antibiotic scaffold: The biosynthesis of A47934 from Streptomyces toyocaensis NRRL15009. (Proc Natl Acad Sci U S A. , 2002) PMID 17884639: The biosynthesis of teicoplanin-type glycopeptide antibiotics: assignment of p450 mono-oxygenases to side chain cyclizations of glycopeptide a47934. (Chem Biol. , 2007) Curator's comment: [PMID: 12060705](2002) Streptomyces toyocaensis NRRL15009由来A47934生合成gene clusterの同定論文。 34のORFsからなるclusterは、A47934の生合成とその調節に必要だと予測される遺伝子をすべて含む。グリコペプチド耐性を担う酵素をコードするORFsも含む。 StaH: P450-related oxidase balhimycin生合成cluster gene(OxyB)と高い相同性があることから、AA4-6間の架橋形成が割り当てられている。 --- [PMID: 17884639](2007) 架橋形成に関するP450 monooxygenasesの調査。 mutants(ΔstaF, ΔstaG, ΔstaH, ΔstaJ)に蓄積した中間体の解析により、各架橋形成は特異的なoxygenaseへ明白に割り当てられ、環化の順番も決定された。 1) C-O-D by StaH 2) F-O-G by StaG 3) D-O-E by StaF 4) AB by StaJ
- staG oxyE ORF27 (A4793_00080, U82965 11417-10263, -): cytochrome P450. 2nd cross-linking F-O-G ring; 3.3 modification reduction
  note: P450-related oxidase
  PMID 12060705: Assembling the glycopeptide antibiotic scaffold: The biosynthesis of A47934 from Streptomyces toyocaensis NRRL15009. (Proc Natl Acad Sci U S A. , 2002) PMID 17884639: The biosynthesis of teicoplanin-type glycopeptide antibiotics: assignment of p450 mono-oxygenases to side chain cyclizations of glycopeptide a47934. (Chem Biol. , 2007) Curator's comment: [PMID: 12060705](2002) Streptomyces toyocaensis NRRL15009由来A47934生合成gene clusterの同定論文。 34のORFsからなるclusterは、A47934の生合成とその調節に必要だと予測される遺伝子をすべて含む。グリコペプチド耐性を担う酵素をコードするORFsも含む。 StaG: P450-related oxidase vancomycinクラスであるbalhimycinの生合成cluster genesにorthologがないことから、teicoplaninクラスに特異的なposition 1のHpgとposition 3のDpgの間の架橋形成が割り当てられている。 --- [PMID: 17884639](2007) 架橋形成に関するP450 monooxygenasesの調査。 mutants(ΔstaF, ΔstaG, ΔstaH, ΔstaJ)に蓄積した中間体の解析により、各架橋形成は特異的なoxygenaseへ明白に割り当てられ、環化の順番も決定された。 1) C-O-D by StaH 2) F-O-G by StaG 3) D-O-E by StaF 4) AB by StaJ
- staF oxyA ORF26 (A4793_00090, U82965 12613-11438, -): cytochrome P450. 3rd cross-linking D-O-E ring; 3.3 modification reduction
  note: P450-related oxidase
  PMID 12060705: Assembling the glycopeptide antibiotic scaffold: The biosynthesis of A47934 from Streptomyces toyocaensis NRRL15009. (Proc Natl Acad Sci U S A. , 2002) PMID 17884639: The biosynthesis of teicoplanin-type glycopeptide antibiotics: assignment of p450 mono-oxygenases to side chain cyclizations of glycopeptide a47934. (Chem Biol. , 2007) Curator's comment: [PMID: 12060705](2002) Streptomyces toyocaensis NRRL15009由来A47934生合成gene clusterの同定論文。 34のORFsからなるclusterは、A47934の生合成とその調節に必要だと予測される遺伝子をすべて含む。グリコペプチド耐性を担う酵素をコードするORFsも含む。 StaF: P450-related oxidase balhimycin生合成cluster gene(OxyA)と高い相同性があることから、AA2-4間の架橋形成が割り当てられている。 --- [PMID: 17884639](2007) 架橋形成に関するP450 monooxygenasesの調査。 mutants(ΔstaF, ΔstaG, ΔstaH, ΔstaJ)に蓄積した中間体の解析により、各架橋形成は特異的なoxygenaseへ明白に割り当てられ、環化の順番も決定された。 1) C-O-D by StaH 2) F-O-G by StaG 3) D-O-E by StaF 4) AB by StaJ
- staE ORF25 (A4793_00095, U82965 12935-12726, -): putative MbtH-like protein. 1.4 Other
  PMID 12060705: Assembling the glycopeptide antibiotic scaffold: The biosynthesis of A47934 from Streptomyces toyocaensis NRRL15009. (Proc Natl Acad Sci U S A. , 2002) Curator's comment: 該当UniProt entryなし。 --- [PMID: 12060705](2002) Streptomyces toyocaensis NRRL15009由来A47934生合成gene clusterの同定論文。 34のORFsからなるclusterは、A47934の生合成とその調節に必要だと予測される遺伝子をすべて含む。グリコペプチド耐性を担う酵素をコードするORFsも含む。 StaE: Hypothetical protein このORFに関する記載はTable 1のみ。 Related Reference ACC Q939Y8 NITE Balhi_00100 PmId PMID 11932455: Nonribosomal biosynthesis of vancomycin-type antibiotics: a heptapeptide backbone and eight peptide synthetase modules. (Microbiology. , 2002) PMID 16907743: The small MbtH-like protein encoded by an internal gene of the balhimycin biosynthetic gene cluster is not required for glycopeptide production. (FEMS Microbiol Lett. , 2006) PMID 21826462: Function of MbtH homologs in nonribosomal peptide biosynthesis and applications in secondary metabolite discovery. (J Ind Microbiol Biotechnol. , 2011) Curator's comment: BLAST id89% Amycolatopsis balhimycina Putative uncharacterized protein orf1に相当するentry. --- [PMID: 11932455](2002) balhimycin生合成gene clusterにおけるbpsA, bpsB, bpsC, bpsD, orf1の同定。 orf1については配列解析のみ。orf1とそれに似たタンパクをコードする遺伝子はNRPSをコードするclusterにあり、bpsC/orf1は翻訳共役される。よって非リボソーム生合成での関与が示唆される。 --- [PMID: 16907743](2006) orf1は、ほとんどすべてのNRPS生合成gene clustersにおいて同定されるmbtH-like geneである。すべてのグリコペプチド生合成gene clustersにおいて、orf1-like geneはいつもNRPSの最後のmoduleをコードする遺伝子の下流に位置する。 orf1 deletion mutantはbalhimycin産生に影
- staD ORF24 (A4793_00100, U82965 18518-12951, -): non-ribosomal peptide synthetase. 1.2 NRPS
  note: peptide synthetase (module 7)
  modules and substrates: A7 L-3,5-dihydroxyphenylglycine(Dpg)
  domain order (lower case is inactive): C - A - PCP - X - TE
  PMID 12060705: Assembling the glycopeptide antibiotic scaffold: The biosynthesis of A47934 from Streptomyces toyocaensis NRRL15009. (Proc Natl Acad Sci U S A. , 2002) Curator's comment: Streptomyces toyocaensis NRRL15009由来A47934生合成gene clusterの同定論文。 34のORFsからなるclusterは、A47934の生合成とその調節に必要だと予測される遺伝子をすべて含む。グリコペプチド耐性を担う酵素をコードするORFsも含む。 StaD: Peptide synthetase (module 7) 配列解析のみ。NRPS genes staA-Dは、heptapeptide骨格の組立を触媒する酵素をコードすると予測される。StaDにはmodule 7(C-A-T-E-Te domain)が含まれる。 Related Reference ACC Q70AZ6 NITE Teicp2_00210 PmId PMID 25686610: X-domain of peptide synthetases recruits oxygenases crucial for glycopeptide biosynthesis. (Nature. , 2015) PMID 26549530: Sequential In Vitro Cyclization by Cytochrome P450 Enzymes of Glycopeptide Antibiotic Precursors Bearing the X-Domain from Nonribosomal Peptide Biosynthesis. (Angew Chem Int Ed Engl. , 2015) PMID 27213615: Regulation of the P450 Oxygenation Cascade Involved in Glycopeptide Antibiotic Biosynthesis. (J Am Chem Soc. , 2016) Curator's comment: BLAST id79% Actinoplanes teichomyceticus ATCC 31121株_tcp ORF12 Non-ribosomal peptide synthetase --- [PMID: 25686610](2015) SUPPLEMENTARY INFORMATION内のリストにこのUniProt entryの記載があるが、同グループの他論文(PMID: 25358800, 25586301)ではDSM43866株を使用してATCC 31121株由来のgene nameを採用している混乱があるため、同様の可能性あり。 X-domainの結晶構造解析や相互作用の実験から、X-domainがcytochrome P450(oxy genesでコードされる)による架橋形成に関与することがわかった。 --- [PMID: 26549530](2015) abstract + supporting information PMID: 25686610の続報。同様にsupporting informationでこのUniProt entryの記載あり。その他タ
- staC ORF23 (A4793_00110, U82965 30738-18538, -): non-ribosomal peptide synthetase. 1.2 NRPS
  note: peptide synthetase (modules 4-6)
  modules and substrates: A4 L-4-hydroxyphenylglycine(Hpg); 5 L-4-hydroxyphenylglycine(Hpg); 6 tyrosine
  domain order (lower case is inactive): C - A - PCP - E - C - A - PCP - E - C - A - PCP
  PMID 12060705: Assembling the glycopeptide antibiotic scaffold: The biosynthesis of A47934 from Streptomyces toyocaensis NRRL15009. (Proc Natl Acad Sci U S A. , 2002) Curator's comment: Streptomyces toyocaensis NRRL15009由来A47934生合成gene clusterの同定論文。 34のORFsからなるclusterは、A47934の生合成とその調節に必要だと予測される遺伝子をすべて含む。グリコペプチド耐性を担う酵素をコードするORFsも含む。 StaC: Peptide synthetase (modules 4-6) 配列解析のみ。NRPS genes staA-Dは、heptapeptide骨格の組立を触媒する酵素をコードすると予測される。StaCにはmodule 4(C-A-T-E domain), module 5(C-A-T-E domain), module 6(C-A-T domain)が含まれる。
- staB ORF22 (A4793_00120, U82965 35243-30768, -): non-ribosomal peptide synthetase. 1.2 NRPS
  note: peptide synthetase (module 3)
  modules and substrates: A3 L-3,5-dihydroxyphenylglycine(Dpg)
  domain order (lower case is inactive): C - A - PCP - e
  PMID 12060705: Assembling the glycopeptide antibiotic scaffold: The biosynthesis of A47934 from Streptomyces toyocaensis NRRL15009. (Proc Natl Acad Sci U S A. , 2002) Curator's comment: Streptomyces toyocaensis NRRL15009由来A47934生合成gene clusterの同定論文。 34のORFsからなるclusterは、A47934の生合成とその調節に必要だと予測される遺伝子をすべて含む。グリコペプチド耐性を担う酵素をコードするORFsも含む。 StaB: Peptide synthetase (module 3) 配列解析のみ。 NRPS genes staA-Dは、heptapeptide骨格の組立を触媒する酵素をコードすると予測される。 StaBにはmodule 3(C-A-T-E domain)が含まれる。racemase活性に関するHis motifの2つめのHisがProに変異しているため、StaBのE domainは非活性であると予測され、これはこの位置で観察された3,5-dihydroxyphenylglycine(DHPG)のL-立体化学と一致する。
- staA ORF21 (A4793_00130, U82965 41458-35246, -): non-ribosomal peptide synthetase. 1.2 NRPS
  note: peptide synthetase (modules 1-2)
  modules and substrates: A1 L-4-hydroxyphenylglycine(Hpg); 2 tyrosine
  domain order (lower case is inactive): A - PCP - C - A - PCP - E
  PMID 12060705: Assembling the glycopeptide antibiotic scaffold: The biosynthesis of A47934 from Streptomyces toyocaensis NRRL15009. (Proc Natl Acad Sci U S A. , 2002) Curator's comment: Streptomyces toyocaensis NRRL15009由来A47934生合成gene clusterの同定論文。 34のORFsからなるclusterは、A47934の生合成とその調節に必要だと予測される遺伝子をすべて含む。グリコペプチド耐性を担う酵素をコードするORFsも含む。 StaA: Peptide synthetase (modules 1-2) 配列解析のみ。NRPS genes staA-Dは、heptapeptide骨格の組立を触媒する酵素をコードすると予測される。StaAにはmodule 1(A-T domain)とmodule 2(C-A-T-E domain)が含まれる。
- staU ORF20 (A4793_00140, U82965 43398-41455, -): putative ABC transporter ATP-binding/permease protein. 4.3 transport
  note: ABC transporter
  PMID 12060705: Assembling the glycopeptide antibiotic scaffold: The biosynthesis of A47934 from Streptomyces toyocaensis NRRL15009. (Proc Natl Acad Sci U S A. , 2002) Curator's comment: Streptomyces toyocaensis NRRL15009由来A47934生合成gene clusterの同定論文。 34のORFsからなるclusterは、A47934の生合成とその調節に必要だと予測される遺伝子をすべて含む。グリコペプチド耐性を担う酵素をコードするORFsも含む。 StaU: ABC transporter 本文中ではstaTと述べられている。putative integral membrane ion transporter StaNと協力して、もしくは単独で、細胞内部から環境へ抗生物質を排出する役割をするかもしれない。配列解析のみ。 Related Reference ACC Q799B1 NITE Balhi_00060 PmId PMID 17693715: The border sequence of the balhimycin biosynthesis gene cluster from Amycolatopsis balhimycina contains bbr, encoding a StrR-like pathway-specific regulator. (J Mol Microbiol Biotechnol. , 2007) PMID 17823795: The ABC transporter Tba of Amycolatopsis balhimycina is required for efficient export of the glycopeptide antibiotic balhimycin. (Appl Microbiol Biotechnol. , 2007) Curator's comment: BLAST id71% Amycolatopsis balhimycina_abc Putative ABC transporter ATP-binding protein --- [PMID: 17693715](2007) グリコペプチド系抗生物質balhimycinの生合成gene clusterの追加報告。 新たにVanS, VanR, VanY, Bbr, Pdh, Tba, Dahpを同定している。 Tba(651aa) : ABC transporter ATP-binding protein Tbaのpromoter領域にregulator Bbrが結合することが確認されている。 --- [PMID: 17823795](2007) 配列解析から、ABC-transporter様遺伝子によってコードされるTbaはexporterであると示唆された。Tbaに似ているものとして、CZA382.30(O52818)が挙げられている。 E. coliで発現、精製されたTbaは、ATPase活性を有する活性型であることが確認された。 tba不活化mutantは生育やグリコペプチド耐性に影響しなかったが、細胞外balhimycin濃度が減少し、細胞内balhimycin濃度は10倍高くなった。
- vanRst ORF19 (A4793_00150, U82965 43657-44352, +): putative two-component system response regulator. 4.1 transcriptional regulator
  note: two-domain response regulator
  PMID 12060705: Assembling the glycopeptide antibiotic scaffold: The biosynthesis of A47934 from Streptomyces toyocaensis NRRL15009. (Proc Natl Acad Sci U S A. , 2002) Curator's comment: Streptomyces toyocaensis NRRL15009由来A47934生合成gene clusterの同定論文。 34のORFsからなるclusterは、A47934の生合成とその調節に必要だと予測される遺伝子をすべて含む。グリコペプチド耐性を担う酵素をコードするORFsも含む。 VanRst: Two-domain response regulator ORFs 18 and 19 (vanRst and vanSst) は、vancomycin耐性腸球菌(VRE)でグリコペプチド耐性遺伝子調節を担うvanR and vanSのhomologuesである。配列解析のみ。 Related Reference ACC Q8CJW1 PmId Curator's comment: BLAST id90% Streptomyces coelicolor_SCO3590 Putative two-component system response regulator vanRに相当するentry. --- [PMID: 15130128](2004) vancomycinに高い耐性のあるS. coelicolorで、vancomycin耐性cluster(vanSRJKHAX)を同定。vanR and vanSはこれらの転写誘導を媒介するtwo-componentシグナル伝達システムをコードする。 van genesは4つの転写ユニットvanRS, vanJ, vanK, vanHAXに組織化され、これら転写物はvanR依存様式でvancomycinにより誘導されることがvanR mutantを使って確認された。 --- [PMID: 16420361](2006) vancomycin耐性VanRS two-componentシグナル伝達システムについてmutantを使って調査している。 vancomycinがないと、acetyl phosphateがVanRをリン酸化し、VanSは脱リン酸化酵素として働き、リン酸化VanRのレベルを抑制する。vancomycinへの暴露でVanS活性は脱リン酸化酵素 → リン酸化酵素 へとスイッチし、リン酸化VanRによってvan genesが発現されvancomycin耐性が誘導される。 ACC Q799B5 NITE Balhi_00020 PmId PMID 21690280: Self-resistance and cell wall composition in the glycopeptide producer Amycolatopsis balhimycina. (Antimicrob Agents Chemother. , 2011) Curator's comment: BLAST id88% Amycolatopsis balhimycina_vanR Putative two-component system response regulator vancomycin様グリコペプチドであるbalhimycinの生合成
- vanSst ORF18 (A4793_00160, U82965 44345-45442, +): putative two-component system histidine kinase. 5.1 general function
  note: Transmembrane histidine kinase
  PMID 12060705: Assembling the glycopeptide antibiotic scaffold: The biosynthesis of A47934 from Streptomyces toyocaensis NRRL15009. (Proc Natl Acad Sci U S A. , 2002) Curator's comment: Streptomyces toyocaensis NRRL15009由来A47934生合成gene clusterの同定論文。 34のORFsからなるclusterは、A47934の生合成とその調節に必要だと予測される遺伝子をすべて含む。グリコペプチド耐性を担う酵素をコードするORFsも含む。 VanSst: Transmembrane histidine kinase ORFs 18 and 19 (vanRst and vanSst) は、vancomycin耐性腸球菌(VRE)でグリコペプチド耐性遺伝子調節を担うvanR and vanSのhomologuesである。配列解析のみ。 Related Reference ACC Q9X942 PmId Curator's comment: BLAST id67% Streptomyces coelicolor_SCO3589 Putative two component sensor kinase vanSに相当するentry. --- [PMID: 15130128](2004) vancomycinに高い耐性のあるS. coelicolorで、vancomycin耐性cluster(vanSRJKHAX)を同定。vanR and vanSはこれらの転写誘導を媒介するtwo-componentシグナル伝達システムをコードする。 van genesは4つの転写ユニットvanRS, vanJ, vanK, vanHAXに組織化され、これら転写物はvanR依存様式でvancomycinにより誘導されることがvanR mutantを使って確認された。 --- [PMID: 16420361](2006) vancomycin耐性VanRS two-componentシグナル伝達システムについてmutantを使って調査している。 vancomycinがないと、acetyl phosphateがVanRをリン酸化し、VanSは脱リン酸化酵素として働き、リン酸化VanRのレベルを抑制する。vancomycinへの暴露でVanS活性は脱リン酸化酵素 → リン酸化酵素 へとスイッチし、リン酸化VanRによってvan genesが発現されvancomycin耐性が誘導される。 --- [PMID: 20383152](2010) abstract vancomycinは直接的にS. coelicolor VanS (VanSsc)を結合し、この結合は耐性と相関し、vanH, vanA, vanXの発現に要求されることが実験的に示されている。 --- [PMID: 23836175](2013) VanS sensor kinaseは、細胞壁ペプチドグリカン前駆体のD-Ala-D-Ala末端と結合したvancomycinにより活性される。
- staS ORF17 (A4793_00170, U82965 45985-45521, -): putative Rrf2 family transcriptional regulator. 4.1 transcriptional regulator
  note: putative DNA binding protein
  PMID 12060705: Assembling the glycopeptide antibiotic scaffold: The biosynthesis of A47934 from Streptomyces toyocaensis NRRL15009. (Proc Natl Acad Sci U S A. , 2002) Curator's comment: Streptomyces toyocaensis NRRL15009由来A47934生合成gene clusterの同定論文。 34のORFsからなるclusterは、A47934の生合成とその調節に必要だと予測される遺伝子をすべて含む。グリコペプチド耐性を担う酵素をコードするORFsも含む。 StaS: Putative DNA binding protein 配列解析のみ。staSはA47934 clusterに特有な機能不明タンパクをコードする。 Related Reference ACC O34527 PmId Curator's comment: BLAST id34% Bacillus subtilis_cymR HTH-type transcriptional regulator CymR (Cysteine metabolism repressor) Family/Domain FD IPR000944 Curator's comment: [IPR000944] Transcription regulator Rrf2-type (Family)
- staR ORF16 (A4793_00180, U82965 46330-49038, +): hypothetical protein. 5.4 hypothetical protein
  note: putative flavoprotein
  PMID 12060705: Assembling the glycopeptide antibiotic scaffold: The biosynthesis of A47934 from Streptomyces toyocaensis NRRL15009. (Proc Natl Acad Sci U S A. , 2002) Curator's comment: Streptomyces toyocaensis NRRL15009由来A47934生合成gene clusterの同定論文。 34のORFsからなるclusterは、A47934の生合成とその調節に必要だと予測される遺伝子をすべて含む。グリコペプチド耐性を担う酵素をコードするORFsも含む。 StaR: Putative flavoprotein position 6でのTyr残基をhydroxylateしてbeta-hydroxytyrosine (Bht)にする可能性をもつ2つの遺伝子のひとつ。骨格にBhtを2分子取り込むvancomycin class glycopeptidesの生合成clustersに存在するBht生合成遺伝子セットは、A47934 clusterには存在していない。配列解析のみ。